MNXR194159: reaction in the MetaNetX namespace

Reaction: isoaspulvinone E (MNXM1114795) = aspulvinone E (MNXM1369542) + hnu (MNXM517)
Not balanced or not checked.
Compounds:
- isoaspulvinone E (MNXM1114795; chebi:149620), C17H11O5, charge -1, SMILES O=C1O/C(=C/C2=CC=C(O)C=C2)C([O-])=C1C1=CC=C(O)C=C1
- aspulvinone E (MNXM1369542; chebi:58240), C17H11O5, charge -1, SMILES O=C1O/C(=C\C2=CC=C(O)C=C2)C([O-])=C1C1=CC=C(O)C=C1
- hnu (MNXM517; chebi:30212)

The same reaction in each source database:
- Rhea 63896: aspulvinone E + hnu = isoaspulvinone E
